Organism: Homo sapiens

Regulation collected from pathway and interaction resources:
1. AR (Androgen receptor) regulates transcription of [this gene product] [HTRIdb; PMID 20610535]

Intercellular roles and location: adhesion, cell adhesion, cell surface, intracellular, plasma membrane, plasma membrane transmembrane, transmembrane

Target: SDK1
Identifier: Q7Z5N4
Protein name: Protein sidekick-1